Relations of Homo sapiens 2-decaprenyl-6-methoxy-1,4-benzoquinone in Recon X, through Pathway Commons
Pathway Commons derived these pairs by rule from the database's reactions. Any PMIDs belong to those reactions, and may not test the pair.

2-decaprenyl-6-methoxy-1,4-benzoquinone is produced from 2-decaprenyl-6-methoxyphenol [PMID 1965190, 7380842, 11051212].
2-decaprenyl-6-methoxy-1,4-benzoquinone is used to produce 2-decaprenyl-6-methoxy-3-methyl-1,4-benzoquinone [PMID 1965190, 7380842, 10777520]; S-adenosyl-L-homocysteine [PMID 1965190, 7380842, 10777520].
2-decaprenyl-6-methoxy-1,4-benzoquinone reacts with S-adenosyl-L-methionine [PMID 1965190, 7380842, 10777520].